Thiamine disulfide, pyridoxine hydrochloride and cyanocobalamin
KEGG drug D04901
Also called: Alithia N (TN)

Properties
* Component: Thiamine disulfide, Pyridoxine hydrochloride, Cyanocobalamin

Efficacy
* Supplement (B vitamin complex)

Classification
* Therapeutic category of drugs in Japan > 3  Agents affecting metabolism > 31  Vitamins > 317  Multivitamin preparations > 3179  Others

Comment
* Therapeutic category: 3179
* Product: D04901<JP>

Cross-references
* PubChem: 17398211
